Target: CEMIP
Organism: Homo sapiens
Identifier: Q8WUJ3
Protein name: Cell migration-inducing and hyaluronan-binding protein

Regulation collected from pathway and interaction resources:
- AR (Androgen receptor) regulates transcription of CEMIP [HTRIdb; PMID 20610535]
- Binding partners, no direction known: PLXNA2 [HPRD, SPIKE; PMID 12421765, 17145710]

Intercellular roles and location: ecm, intracellular, plasma membrane, secreted, secreted enzyme, transmembrane